SynGO synapse annotation of Otof
Organism: Mus musculus
Type: Gene Ontology causal activity model
Rationale: Figure 3: confocal immunofluorescence imagings showed auditory inner hair cells (IHC) lack Munc13 and CAPS priming factors. Figure 4a: co-staining of Otoferlin (OTOF) and CtBP2 showed Otoferlin is enriched in IHC ribbon synapse active zones. Figure 4b-g: electron tomography of IHC synapses showed vesicular tethers at active zones observed in wildtype condition were abolished in otoferlin-deficient IHCs. Otoferlin appears to be required to form short tethers (<10nm) between vesicles and active zone membranes. It remains unclear whether Otoferlin is a tether constituent and, if so, homophilic interactions of Otoferlin molecules localized to vesicular and plasma membranes are involved.. Experimental description: M&M: "otoferlin-KO (Otof-KO; Reisinger et al., 2011) mice of either sex were used to prepare organotypic cultures of the organ of Corti as described previously (Nouvian et al., 2011; Reisinger et al., 2011)." antibody: mouse or rabbit anti-otoferlin antibodies (Abcam/Synaptic Systems)
Gene products: Otof

Annotated activities:
1. activity of Otof [PMID 25609709]
   part of: synaptic vesicle priming (occurs in cochlear hair cell ribbon synapse) [PMID 25609709]